MNXR182086: quinone reductase

Reaction: ubiquinol-2 + NADP(+) = ubiquinone-6 + NADPH
Not balanced or not checked.
Compounds:
- ubiquinol-2 (MNXM13204; chebi:167578), C19H28O4, charge 0, SMILES COC1=C(O)C(C)=C(C/C=C(\C)CCC=C(C)C)C(O)=C1OC
- NADP(+) (MNXM5; chebi:58349), C21H25N7O17P3, charge -3, SMILES NC(=O)C1=CC=C[N+]([C@@H]2O[C@H](COP(=O)([O-])OP(=O)([O-])OC[C@H]3O[C@@H](N4C=NC5=C4N=CN=C5N)[C@H](OP(=O)([O-])[O-])[C@@H]3O)[C@@H](O)[C@H]2O)=C1
- ubiquinone-6 (MNXM1371361; chebi:52971), C39H58O4, charge 0, SMILES COC1=C(OC)C(=O)C(C/C=C(\C)CC/C=C(\C)CC/C=C(\C)CC/C=C(\C)CC/C=C(\C)CCC=C(C)C)=C(C)C1=O
- NADPH (MNXM738702; chebi:57783), C21H26N7O17P3, charge -4, SMILES NC(=O)C1=CN([C@@H]2O[C@H](COP(=O)([O-])OP(=O)([O-])OC[C@H]3O[C@@H](N4C=NC5=C4N=CN=C5N)[C@H](OP(=O)([O-])[O-])[C@@H]3O)[C@@H](O)[C@H]2O)C=CC1
EC numbers: 1.6.5.2 (NAD(P)H dehydrogenase (quinone))

The same reaction in each source database:
- ModelSEED rxn36849 (quinone reductase; DT-diaphorase; NAD(P)H dehydrogenase; NAD(P)H dehydrogenase (quinone); NAD(P)H menadione reductase; NAD(P)H-quinone dehydrogenase; NAD(P)H-quinone oxidoreductase; NAD(P)H2 dehydrogenase (quinone); NAD(P)H: (quinone-acceptor)oxidoreductase; NAD(P)H: menadione oxidoreductase; NAD(P)H:(quinone-acceptor) oxidoreductase; NAD(P)H:quinone oxidoreductase; NADH-menadione reductase; NQO1; NQOR-RXN.c.metaexp.NADP_NADPH_UBIQUINOL-30_UBIQUINONE-6; QR1; dehydrogenase, reduced nicotinamide adenine dinucleotide (phosphate, quinone); diaphorase; flavoprotein NAD(P)H-quinone reductase; menadione oxidoreductase; menadione reductase; naphthoquinone reductase; p-benzoquinone reductase; phylloquinone reductase; reduced NAD(P)H dehydrogenase; reduced nicotinamide-adenine dinucleotide (phosphate) dehydrogenase; viologen accepting pyridine nucleotide oxidoreductase; vitamin K reductase; vitamin-K reductase): NADPH + H+ + Ubiquinone-6 = NADP + QH2
- ModelSEED rxn36931 (quinone reductase; DT-diaphorase; NAD(P)H dehydrogenase; NAD(P)H dehydrogenase (quinone); NAD(P)H menadione reductase; NAD(P)H-quinone dehydrogenase; NAD(P)H-quinone oxidoreductase; NAD(P)H2 dehydrogenase (quinone); NAD(P)H: (quinone-acceptor)oxidoreductase; NAD(P)H: menadione oxidoreductase; NAD(P)H:(quinone-acceptor) oxidoreductase; NAD(P)H:quinone oxidoreductase; NADH-menadione reductase; NQO1; NQOR-RXN.d.metaexp.NADP_NADPH_UBIQUINOL-30_UBIQUINONE-6; QR1; dehydrogenase, reduced nicotinamide adenine dinucleotide (phosphate, quinone); diaphorase; flavoprotein NAD(P)H-quinone reductase; menadione oxidoreductase; menadione reductase; naphthoquinone reductase; p-benzoquinone reductase; phylloquinone reductase; reduced NAD(P)H dehydrogenase; reduced nicotinamide-adenine dinucleotide (phosphate) dehydrogenase; viologen accepting pyridine nucleotide oxidoreductase; vitamin K reductase; vitamin-K reductase): NADPH + H+ + Ubiquinone-6 = NADP + QH2
